Pathway figure: Anaphylaxis and Related Events Following COVID‐19 Vaccination: A Systematic Review
Paper: Anaphylaxis and Related Events Following COVID‐19 Vaccination: A Systematic Review. Pradipta Paul, et al. J Clin Pharmacol. 2022 Jul 6 :10.1002/jcph.2120. PMC9349886, F5

Caption: Possible mechanisms of anaphylaxis or related events following COVID‐19 vaccination. In individuals who were previously exposed to the allergen, the IgE‐mediated mast cell degranulation is a possible mechanism. It was also found that the IgG antibodies may directly bind to the platelets and granulocytes leading to degranulation and the release of various inflammatory mediators. Furthermore, the CARPA is a potential mechanism when the IgM/IgG mediate the allergic reaction by activating the classical pathway of the complement leading to mast cell degranulation due to the production of anaphylatoxins. Anaphylaxis following vaccination could be also triggered by CARPA in unsensitized individuals through the activation of the alternative pathway of the complement system. CARPA, complement activation‐related pseudo‐allergy; COVID‐19, coronavirus disease 2019; IgE, immunoglobulin E; IgG, immunoglobulin G; IgM, immunoglobulin M.
